# 1-deoxypentalenic acid 11beta-hydroxylase
KEGG ortholog K18056
Symbol: pntH, ptlH
EC: 1.14.11.35

Reactions catalysed
1-Deoxypentalenate + 2-Oxoglutarate + Oxygen <=> 1-Deoxy-11beta-hydroxypentalenate + Succinate + CO2 (R10157)

Pathways
Biosynthesis of various antibiotics (map00998)
Metabolic pathways (map01100)
Biosynthesis of secondary metabolites (map01110)

Modules
Pentalenolactone biosynthesis, farnesyl-PP => pentalenolactone (M00819)

Functional classification
Enzymes > 1. Oxidoreductases > 1.14  Acting on paired donors, with incorporation or reduction of molecular oxygen > 1.14.11  With 2-oxoglutarate as one donor, and incorporation of one atom of oxygen into each donor > 1.14.11.35  1-deoxypentalenic acid 11beta-hydroxylase

References
You Z et al. Pentalenolactone biosynthesis. Molecular cloning and assignment of biochemical function to PtlH, a non-heme iron dioxygenase of Streptomyces avermitilis. J Am Chem Soc 128:6566-7 (2006) doi:10.1021/ja061469i
